Pathway figure: Ras/PI3K/PTEN/Akt/mTOR Pathway and Potential Sites of Therapeutic Intervention
Paper: Roles of the Raf/MEK/ERK and PI3K/PTEN/Akt/mTOR pathways in controlling growth and sensitivity to therapy-implications for cancer and aging. Linda S. Steelman, et al. Aging (Albany NY). 2011 Mar;3(3):192-222. PMC3091517, F2
Text mining of the figure suggests these Homo sapiens genes: MTOR, SHE, GRB2, PTEN, MDM2, RHEB, DEPTOR, RPS6, EIF4B
Text mining of the figure suggests these Mus musculus genes: Mtor, ras, She, Grb2, Pten, Pdk1, Mdm2, Rheb, Deptor, Mlst8, Rps6, Eif4b

Caption: The Ras/PI3K/PTEN/mTOR pathway is regulated by Ras (indicted in green ovals), as well as various upstream growth factor receptors (indicated in purple). Sites where various small molecule inhibitors suppress this pathway are indicated by red octagons. Naturally occurring miRNAs have been discovered to certain components of this pathway (e.g., PTEN) and are indicated in a red triangle; other miRNAs to other components, especially tumor suppressor genes will likely be discovered. The downstream transcription factors regulated by this pathway are indicated in diamond shaped purple (active) or red (inactivated) outlines. This drawing depicts some of the complicated regulations of this pathway by both positive and negative phosphorylation events which serve to fine tune this pathway. Phosphorylation of some molecules by certain kinases (e.g., phosphorylation of β-catenin by glycogen synthase kinase-3β [GSK-3β], indicated in red oval) results in their proteosomal degradation (indicated in red box), while phosphorylation of some molecules by certain kinases (e.g., β-catenin by Akt) results in their activation (nuclear translocation, indicated in green box). The Ras/PI3K/PTEN/Akt/mTOR pathway plays a key role in regulating p53 activity (indicated in purple diamond) by phosphorylating MDM2 (indicated in red oval) which controls the stability of p53 by ubiquitination. The Ras/PI3K/PTEN/Akt/mTOR pathway plays a key role in regulating critical proteins involved in protein translation (indicated in green ovals), especially those necessary for the translation of “weak” mRNAs (mTORC1, grouped together a purple box). This pathway also indicates that Akt can result in the activation of downstream mTOR which can subsequently serve as either a negative feed back to inactivate Akt by p70S6K or activate Akt by mTORC2 (grouped together in a blue box). GF = growth factor, GFR = growth factor receptor.
